hsa-miR-221-5p
Mus musculus, miRTarBase

Content: experimentally tested microRNA to target interactions; genes are those of the organism named

Weak evidence from HITS-CLIP聽, PMID 24038734 (1):
Unc5b
